Organism: Homo sapiens
Source: UniProt family, family

Members (6):
- PRR23A, PRR23B, PRR23C, PRR23D1, PRR23D2, PRR23E

Category: PRR23